N-terminal tyrosine residues of SLP-76 on the canonical TCR signaling pathway
SRC Homology 2 Domain-containing Leukocyte Phosphoprotein of 76 kDa (SLP-76) N-terminal Tyrosine Residues Regulate a Dynamic Signaling Equilibrium Involving Feedback of Proximal T-cell Receptor (TCR) Signaling. Qinqin Ji, et al. Mol Cell Proteomics. 2015 Jan;14(1):30-40. PMC4288261, Fig. 2

Effects of N-terminal tyrosine residues of SLP-76 on the canonical TCR signaling pathway. The canonical T-cell signaling pathway is represented with SILAC heatmap quantitation and the corresponding identified phosphorylation sites. Heatmaps were calculated from the average of five replicate experiments. White dots within a heatmap square indicate a statistically significant difference (Q value < 0.05) in the comparison between Y3F and SLP-76 reconstituted cells. SILAC heatmaps are described in detail in .

Text mining of the figure suggests these Homo sapiens genes: PLCG1, FYN, GRB2, LCK, CSK, ITK, CARMAL, REL, FOS, JUN, CD28
